Automatic matches of the figure's words to Homo sapiens gene names (unchecked): CHUK, NFKBIA, NFKB1, IKBKB, RCHY1, IKBKG

Caption: Pirh2 mediate the sensitivity of myeloma cells to bortezomib via the canonical NF-κB signaling pathway
Paper: Pirh2 mediates the sensitivity of myeloma cells to bortezomib via canonical NF-κB signaling pathway. Li Yang, et al. Protein Cell. 2018 Sep;9(9):770-784. PMC6107487, F8
Pathway figure: Pirh2 mediate the sensitivity of myeloma cells to bortezomib via the canonical NFKB signaling pathway
